Drug resistance of FLT3 mutants

Organism: Homo sapiens
Source: Reactome R-HSA-9702506

FLT3 is mutated in ~30% of acute myeloid leukemias (AML), with internal tandem duplications (ITDs) representing the majority of these mutations and activating point mutants occurring at lower frequency. FLT3 mutations also occur at lower rates in other cancers (reviewed in Kazi and Roonstrand, 2018; Daver et al, 2019; Larroas-Garcia and Baer, 2017). Mutation of FLT3 has been identified as a driver in progression of AML and in consequence is a promising therapeutic target. A number of first and second generation inhibitors have been demonstrated to have activity against FLT3, but accumulation of secondary mutations leads to the development of resistance. These secondary mutations further shift the equilibrium of the receptor toward the activated state, making even the second-generation type II TKIs less effective. In consequence, considerable effort is devoted to discovery of type II and, in particular, type I TKIs that are active against highly activated FLT3 alleles (reviewed in Daver et al, 2019; Staudt et al, 2018; Lim et al, 2017; Klug et al, 2018).
References, PMID: 30332834, 28576946, 28851395, 30651634, 31066629, 29964125

Parent pathway: FLT3 signaling in disease
Child pathways:
- KW2449-resistant FLT3 mutants
- quizartinib-resistant FLT3 mutants
- semaxanib-resistant FLT3 mutants
- gilteritinib-resistant FLT3 mutants
- sorafenib-resistant FLT3 mutants
- ponatinib-resistant FLT3 mutants
- midostaurin-resistant FLT3 mutants
- tamatinib-resistant FLT3 mutants
- pexidartinib-resistant FLT3 mutants
- linifanib-resistant FLT3 mutants
- crenolanib-resistant FLT3 mutants
- sunitinib-resistant FLT3 mutants
- tandutinib-resistant FLT3 mutants
- lestaurtinib-resistant FLT3 mutants

Participating genes (sub-pathways included) (1): FLT3